Data on one enzyme class from the literature (BRENDA) (part 8 of 19)

Activators (+) (continued):
- doxorubicin (stimulates transport of Hoechst 33342); Cricetulus griseus [Shapiro 1997]
- endosulfan (0.1 mM, stimulates ATPase activity by 30%); Helicoverpa armigera [Aurade 2010]
- endosulfan (stimulation of ATPase activity); Helicoverpa armigera [Aurade 2006]
- estrone glucuronide the transport substrate stimulates the ATPase activity of MRP2; Macaca fascicularis [Yasunaga 2008]
- Estrone sulfate the transport substrate stimulates the ATPase activity of MRP2; Macaca fascicularis [Yasunaga 2008]
- ethylparaoxon (0.1 mM, enhances ATPase activity by 20%); Helicoverpa armigera [Aurade 2010]
- fenvalerate (enhances ATPase activity); Helicoverpa armigera [Aurade 2010]
- fenvalerate (stimulation of ATPase activity); Helicoverpa armigera [Aurade 2006]
- ginsenoside Rh1; Homo sapiens [Etheridge 2007]
- glaucine; Homo sapiens [Meyer 2013]
- glibenclamide (augments the ATPase activity with a maximum attained near 100 microM); Cricetulus griseus [Bessadok 2011]
- glutathione (5 mM free GSH activates the indomethacin transport by MRP1, no effect on the other substrates tested or on MRP3 activity); Homo sapiens [Bodo 2003]
- glutathione (required for transport of leukotriene B4); Homo sapiens [Russel 2008]
- GSH (stimulates transport of vincristine); Homo sapiens [Loe 1998, Mao 2000]
- GSH (transport of unconjugated chemotherapeutic agents requires cotransport of glutathione, GSH by itself is not a substrate); Homo sapiens [Cole 1998]
- Hoechst 33342 (stimulates transport of rhodamine 123); Cricetulus griseus [Shapiro 1997]
- hydrastine (about 2.5fold stimulation of ATPase activity); Homo sapiens [Etheridge 2007]
- L-gamma-glutamyl-S-methyl-L-cysteinylglycine (supports transport of vincristine); Homo sapiens [Loe 1998]
- leukotriene C4; Bos taurus [Johnson 2018]
- lipid A (stimulates ATPase activity); Lactococcus lactis [Reuter 2003]
- meglitinide (increases ATPase activity, maximum activation levels of 70%); Cricetulus griseus [Bessadok 2011]
- methotrexate the transport substrate stimulates the ATPase activity of MRP2; Macaca fascicularis [Yasunaga 2008]
- methoxypolyethylene17 glycol-beta-caprolactone5 (amphiphilic diblock copolymer, decreases membrane fluidity and inhibits enzyme-mediated efflux while stimulating the enzyme's ATPase activity up to 3fold); Homo sapiens [Zastre 2007]
- methylparathion (0.05 mM, stimulates ATPase activity by 30% and inhibits at higher concentrations); Helicoverpa armigera [Aurade 2010]
- methylparathion (stimulation of ATPase activity); Helicoverpa armigera [Aurade 2006]
- MK571 (slightly activates E217betaG activated ATPase activity of MRP3 at 0.01-0.05 mM and N-ethylmaleimide S-glutathione activated ATPase activity of MRP1 at 500-2000 nM, but inhibits MRP1 activity half-maximally at 0.01 mM, MK571 may be a potential transported substrate for MRP3, 20% stimulation of E217betaG uptake by MRP1 at 500-1000 nM, but inhibits this activity at 0.01-0.05 mM, stimulates E217betaG uptake by MRP3 at 0.002-0.005 mM, but inhibits this activity at 0.05-0.1 mM); Homo sapiens [Bodo 2003]
- monensin (protein concentration of enzyme is inversely related to the maximum activation of ATPase activity achieved); Homo sapiens [Heikkinen 2008]
- Monocrotophos (0.1 mM, stimulates ATPase activity by 25%); Helicoverpa armigera [Aurade 2010]
- Monocrotophos (stimulation of ATPase activity); Helicoverpa armigera [Aurade 2006]
- N-(1-phenylcyclohexyl)-3-ethoxypropanamine; Homo sapiens [Meyer 2013]
- N-isopropyl-1,2-diphenylethylamine; Homo sapiens [Meyer 2013]
- nicardipine; Homo sapiens [Crowley 2009]
- nicardipine (1.9fold activation); Poeciliopsis lucida [Zaja 2011]
- nobiletin (a chemopreventive citrus phytochemical from orange, stimulates the ATPase activity of MRP1. Nobiletin also increases the accumulation of calcein, a fluorescent substrate of MRP1, in KB/MRP cells); Homo sapiens [Nabekura 2008b]
- P1075 (about 55% increase in ATPase activity, half-activation concentration is 0.036 mM); Cricetulus griseus [Bessadok 2011]
- paclitaxel (1 mM increases the ATPase activity of the enzyme more than 5times); Caenorhabditis elegans [Jin 2012]
- Phenobarbital; Homo sapiens, Rattus norvegicus [Tocchetti 2016]
- probenecid the transport substrate stimulates the ATPase activity of MRP2; Macaca fascicularis [Yasunaga 2008]
- progesterone (1 mM increases the ATPase activity of the enzyme more than 5times); Caenorhabditis elegans [Jin 2012]
- quercetin (stimulates transport of rhodamine 123); Cricetulus griseus [Shapiro 1997]
- quinidine (protein concentration of enzyme is inversely related to the maximum activation of ATPase activity achieved); Homo sapiens [Heikkinen 2008]
- reserpine (moderate stimulation of ATPase activity); Bacillus subtilis [Steinfels 2004]
- rhodamine 123; Mus musculus [Tombline 2006b]
- rhodamine 123 (stimulates transport of Hoechst 33342); Cricetulus griseus [Shapiro 1997]
- rhodamine 6G; Mus musculus [Tombline 2006b]
- rhodamine B (44 microM, 50% stimulation); Homo sapiens [Loo 2010]
- rhodamine derivatives (enhancement of calcein uptake into MDCK-MDR1 cells by diverse rhodamine analogues, detailed overview); Homo sapiens [Gannon 2009]
- rifampicin; Homo sapiens, Rattus norvegicus [Tocchetti 2016]
- rosamine derivatives (enhancement of calcein uptake into MDCK-MDR1 cells by diverse rosamine analogues, detailed overview); Homo sapiens [Gannon 2009]
- S-butyl-GSH (supports transport of vincristine); Homo sapiens [Loe 1998]
- S-ethyl-GSH (supports transport of vincristine); Homo sapiens [Loe 1998]
- schisandrol A (isolated from fruit of Schisandra chinensis. Increases cellular retention of P-glycoprotein substrates such as rhodamine 123. Schisandrol A stimulates basal P-glycoprotein ATPase activity, is not competitive to verapamil or progesterone and decreases their Km value without changing Vmax values); Homo sapiens [Fong 2007]
- sertraline; Homo sapiens [Meyer 2013]
- sitosterol (enhances paclitaxel-stimulated ATPase activity of enzyme); Homo sapiens [Kimura 2007]
- spironolactone; Homo sapiens, Rattus norvegicus [Tocchetti 2016]
- SR47063 (100% increase in ATPase activity, half-activation concentration is 1.5 mM); Cricetulus griseus [Bessadok 2011]
- stigmasterol (enhances paclitaxel-stimulated ATPase activity of enzyme); Homo sapiens [Kimura 2007]
- tariquidar (the substrate inhibits P-gp ATPase activity in membranes, but stimulates ATPase activity when purified P-gp is assayed in the presence of n-dodecyl-beta-D-maltoside/sheep brain lipids. Tariquidar activates the enzyme in presence of lipids, overview); Homo sapiens [Loo 2017]
- tetrahydrocurcumin (inhibitory to P-glycoprotein as well as to mitoxantrone resistance protein and multidrug resistance protein1. Inhibition of transport function with concomitant up to 2.6fold stimulation of ATPase activity); Homo sapiens [Limtrakul 2007]
- tetramethylrosamine; Mus musculus [Tombline 2006b]
- Tolbutamide (increases ATPase activity, with maximum activation levels of 70%); Cricetulus griseus [Bessadok 2011]
- trans,trans-4,17(20)-pregnadiene-3,16-dione (i.e. z-guggulsterone, stimulation of ATPase activity, inhibitory to substrate transport); Homo sapiens [Nabekura 2008a]
- valinomycin (1 mM increases the ATPase activity of the enzyme more than 5times); Caenorhabditis elegans [Jin 2012]
- verapamil; Mus musculus, Homo sapiens [Tombline 2006b, Etheridge 2007, Meyer 2013]
- verapamil (1.8fold activation); Poeciliopsis lucida [Zaja 2011]
- verapamil (12 microM, 50% stimulation); Homo sapiens [Loo 2010]
- verapamil (activates and induces the enzyme); Homo sapiens [Ali 2009]
- verapamil (moderate stimulation of ATPase activity); Bacillus subtilis [Steinfels 2004]
- verapamil (protein concentration of enzyme is inversely related to the maximum activation of ATPase activity achieved); Homo sapiens [Heikkinen 2008]
- verapamil (spin-labeled, 5fold stimulation of ATPase activity); Homo sapiens [Omote 2002]
- verapamil (stimulates ATPase activity of P-glycoprotein); Homo sapiens [Nabekura 2008b]
- verapamil (stimulates transport of vincristine); Homo sapiens [Mao 2000]
- verapamil (the substrate is one of the most potent activators of P-gp ATPase activity, but inhibits calcein uptake); Homo sapiens [Gannon 2009]
- verapamil (verapamil activates the enzyme in presence of lipids, overview. When wild-type human P-gp is expressed in Sf9 insect cells and the membranes are assayed for activity in the absence or presence of saturating concentrations of verapamil, verapamil activates ATPase activity by 4.7fold); Homo sapiens [Loo 2017]
- vinblastine; Homo sapiens [Crowley 2009]
- vinblastine (2.2 microM, 50% stimulation); Homo sapiens [Loo 2010]
- vinblastine (moderate stimulation of ATPase activity, low concentrations of vinblastine stimulate the transport of Hoechst 33342, but higher concentrations prevent the transport of Hoechst 33342); Bacillus subtilis [Steinfels 2004]
- vinblastine the transport substrate stimulates the ATPase activity of MRP2; Macaca fascicularis [Yasunaga 2008]
- vincristine (stimulates transport of GSH); Homo sapiens [Mao 2000]

Inhibitors (-):
- ATPase activity associated with P-glycoprotein is characterized by three drug-dependent phases: basal without drug, drug-activated, and drug-inhibited; Homo sapiens [Al-Shawi 2003]
- CACO-2 cell monolayer experiments preincubated with the nonionic surfactant TPGS 1000 (D-alpha-tocopheryl polyethylene glycol 1000 succinate), produce stronger substrate inhibitory activity than those conducted by direct substrate and surfactant coapplication. TPGS 1000 does not function as a competitive inhibitor in P-gp substrate efflux transport; Homo sapiens [Collnot 2010]
- SDS, Triton X-100, urea, EGTA, EDTA, DTT and 1,10-phenanthroline have no significant effect on activity; Helicoverpa armigera [Aurade 2010]
- ethynylestradiol selectively diminishes the expression of Mdr2 in the intestine, no inhibition of expression of breast cancer resistance protein, of Mrp3, and expression of multidrug resistance protein 1 is only minimally impaired; Rattus norvegicus [Arias 2009]
- flavonoids inhibit the MRP1-mediated efflux of fluorescent substrate both from human erythrocytes and MDA-MB-231 resistant breast cancer cells, enzyme molecular modeling, overview; Homo sapiens [Wesolowska 2009]
- inhibition kinetics, overview; Homo sapiens [Lagas 2009]
- inhibitor effects on daunorubicin resistance and cell growth, overview; Homo sapiens [Jimenez-Alonso 2008]
- no effect by glutathione; Homo sapiens, Oryctolagus cuniculus [Karla 2009]
- no inhibition by buthionine sulfoximine; Homo sapiens [Hopper-Borge 2009]
- not inhibited by colchicine; Cricetulus griseus [Lu 2001]
- not inhibited by rhodamine 123, rhodamine 6G, rhodamine B, quinine, and tetramethylrhodamine; Streptomyces peucetius [Li 2014]
- the enzyme is inhibited by the transported substrates; Drosophila melanogaster [Szeri 2009]
- the main mechanisms of P-gp inhibitors involves the regulation of P-gp expression by binding to drug binding sites or modulator binding sites; Homo sapiens [Zhang 2010]
- (17beta)-N-([trans-4-[(6-amino-9H-purin-9-yl)methyl]cyclohexyl]methyl)-3-oxoandrost-4-ene-17-carboxamide (daunorubicin accumulation is 99% of the accumulation in presence of 0.01 mM progesterone); Homo sapiens [Zeinyeh 2010]
- (17beta)-N-[(2E)-4-(6-amino-9H-purin-9-yl)but-2-en-1-yl]-3-oxoandrost-4-ene-17-carboxamide (daunorubicin accumulation is 72% of the accumulation in presence of 0.01 mM progesterone); Homo sapiens [Zeinyeh 2010]
- (17beta)-N-[(2Z)-4-(6-amino-9H-purin-9-yl)but-2-en-1-yl]-3-oxoandrost-4-ene-17-carboxamide (daunorubicin accumulation is 86% of the accumulation in presence of 0.01 mM progesterone); Homo sapiens [Zeinyeh 2010]
- (17beta)-N-[4-(6-amino-9H-purin-9-yl)but-2-yn-1-yl]-3-oxoandrost-4-ene-17-carboxamide (daunorubicin accumulation is 61% of the accumulation in presence of 0.01 mM progesterone); Homo sapiens [Zeinyeh 2010]
- (17beta)-N-[4-(6-amino-9H-purin-9-yl)butyl]-3-oxoandrost-4-ene-17-carboxamide (daunorubicin accumulation is 78% of the accumulation in presence of 0.01 mM progesterone); Homo sapiens [Zeinyeh 2010]
- (17beta)-N-[4-[(6-amino-9H-purin-9-yl)methyl]benzyl]-3-oxoandrost-4-ene-17-carboxamide (daunorubicin accumulation is 98% of the accumulation in presence of 0.01 mM progesterone); Homo sapiens [Zeinyeh 2010]
- (17beta)-N-[6-(6-amino-9H-purin-9-yl)hexyl]-3-oxoandrost-4-ene-17-carboxamide (daunorubicin accumulation is 111% of the accumulation in presence of 0.01 mM progesterone); Homo sapiens [Zeinyeh 2010]
- (1beta,1'beta)-5-bromo-6,6',7,12-tetramethoxy-2-methylberbaman (is an effectively and potential agent in reversing Pgp-mediated multidrug resistance by inhibiting the transport function and expression of Pgp); Homo sapiens [Wei 2011]
- (1E)-1,5-bis[3,5-bis(methoxymethoxy)phenyl]-4,4-dibromopent-1-en-3-one (58.7% inhibition at 0.01 mM); Homo sapiens [Murakami 2017]
- (1E)-1,5-bis[3,5-bis(methoxymethoxy)phenyl]-4,4-dichloropent-1-en-3-one (51.5% inhibition at 0.01 mM); Homo sapiens [Murakami 2017]
- (1E)-1,5-bis[3,5-bis(methoxymethoxy)phenyl]-4,4-difluoropent-1-en-3-one (44.4% inhibition at 0.01 mM); Homo sapiens [Murakami 2017]
- (1E)-1-[3,5-bis(methoxymethoxy)phenyl]-4,4-dimethylpent-1-en-3-one (14.9% inhibition at 0.01 mM); Homo sapiens [Murakami 2017]
- (1E,4E)-1,5-bis(4-hydroxy-3-methoxyphenyl)penta-1,4-dien-3-one (51.8% inhibition at 0.01 mM); Homo sapiens [Murakami 2017]
- (1E,4E)-1,5-bis[3,4-bis(methoxymethoxy)phenyl]penta-1,4-dien-3-one (84.3% inhibition at 0.01 mM); Homo sapiens [Murakami 2017]
- (1E,4E)-1-(2H-1,3-benzodioxol-5-yl)-5-[3,5-bis(methoxymethoxy)phenyl]penta-1,4-dien-3-one (57.4% inhibition at 0.01 mM); Homo sapiens [Murakami 2017]
- (1E,4E)-1-(4-hydroxy-3,5-dimethoxyphenyl)-5-(3,4,5-trimethoxyphenyl)penta-1,4-dien-3-one (82.9% inhibition at 0.01 mM); Homo sapiens [Murakami 2017]
- (1Z,4E)-1,5-bis[3,5-bis(methoxymethoxy)phenyl]-2-chloropenta-1,4-dien-3-one (83.2% inhibition at 0.01 mM); Homo sapiens [Murakami 2017]
- (1Z,4E)-5-[3,5-bis(methoxymethoxy)phenyl]-2-bromo-1-[2-bromo-3,5-bis(methoxymethoxy)phenyl]penta-1,4-dien-3-one (77.4% inhibition at 0.01 mM); Homo sapiens [Murakami 2017]
- (2aR,6aR,12bS,14bS)-10,17-dimethoxy-3,3,6,6-tetramethyl-2a,3,6a,7,12b,14b-hexahydro-2H,6H-chromeno[3,4-c]chromeno[4',3':4,5]pyrano[3,2-h]chromene-13,14-dione (inhibits Pgp- and MDR1-mediated daunorubicin transport in NIH-3T3 MDR1 cells); Homo sapiens [Jimenez-Alonso 2008]
- (2aR,6aS,12bR,14bS)-10,17-dimethoxy-3,3,6,6-tetramethyl-2a,3,6a,7,12b,14b-hexahydro-2H,6H-chromeno[3,4-c]chromeno[4',3':4,5]pyrano[3,2-h]chromene-13,14-dione (inhibits Pgp- and MDR1-mediated daunorubicin transport in NIH-3T3 MDR1 cells); Homo sapiens [Jimenez-Alonso 2008]
- (2E)-3-[3,5-bis(methoxymethoxy)phenyl]-N-methylprop-2-enamide (6.1% inhibition at 0.01 mM); Homo sapiens [Murakami 2017]
- (2E)-3-[3,5-bis(methoxymethoxy)phenyl]prop-2-enal (9.2% inhibition at 0.01 mM); Homo sapiens [Murakami 2017]
- (2E)-3-[3,5-bis(methoxymethoxy)phenyl]prop-2-enoic acid (0.3% inhibition at 0.01 mM); Homo sapiens [Murakami 2017]
- (2E,4E)-8-methyl-2,4-bis[(pyridin-3-yl)methylidene]-8-azabicyclo[3.2.1]octan-3-one; Homo sapiens [Revalde 2015]
- (2E,4E)-8-methyl-2,4-bis[(pyridin-4-yl)methylidene]-8-azabicyclo[3.2.1]octan-3-one; Homo sapiens [Revalde 2015]
- (2E,5E)-2,5-bis[(pyridin-3-yl)methylidene]cyclopentan-1-one; Homo sapiens [Revalde 2015]
- (2E,6E)-2,6-bis[(1-methyl-1H-imidazol-2-yl)methylidene]cyclohexan-1-one; Homo sapiens [Revalde 2015]
- (2E,6E)-2,6-bis[(1-methyl-1H-imidazol-5-yl)methylidene]cyclohexan-1-one; Homo sapiens [Revalde 2015]
- (2E,6E)-2,6-bis[(1-methyl-1H-indol-2-yl)methylidene]cyclohexan-1-one; Homo sapiens [Revalde 2015]
- (2E,6E)-2,6-bis[(1-methyl-1H-pyrrol-2-yl)methylidene]cyclohexan-1-one; Homo sapiens [Revalde 2015]
- (2E,6E)-2,6-bis[(2,5-dimethoxyphenyl)methylidene]cyclohexan-1-one; Homo sapiens [Revalde 2015]
- (2E,6E)-2,6-bis[(2-fluoro-4,5-dimethoxyphenyl)methylidene]cyclohexan-1-one; Homo sapiens [Revalde 2015]
- (2E,6E)-2,6-bis[(2-fluorophenyl)methylidene]cyclohexan-1-one (30.5% inhibition at 0.01 mM); Homo sapiens [Murakami 2017]
- (2E,6E)-2,6-bis[(2-fluoropyridin-3-yl)methylidene]cyclohexan-1-one; Homo sapiens [Revalde 2015]
- (2E,6E)-2,6-bis[(2-fluoropyridin-4-yl)methylidene]cyclohexan-1-one; Homo sapiens [Revalde 2015]
- (2E,6E)-2,6-bis[(3,4,5-trimethoxyphenyl)methylidene]cyclohexan-1-one; Homo sapiens [Revalde 2015]
- (2E,6E)-2,6-bis[(4-hydroxy-3-methoxyphenyl)methylidene]cyclohexan-1-one; Homo sapiens [Revalde 2015]
- (2E,6E)-2,6-bis[(pyridin-3-yl)methylidene]cyclohexan-1-one; Homo sapiens [Revalde 2015]
- (2E,6E)-2,6-bis[(pyridin-4-yl)methylidene]cyclohexan-1-one; Homo sapiens [Revalde 2015]
- (2E,6E)-2,6-bis[(thiophen-2-yl)methylidene]cyclohexan-1-one; Homo sapiens [Revalde 2015]
- (2E,6E)-2,6-bis[[3,5-bis(methoxymethoxy)phenyl]methylidene]cyclohexan-1-one (69.8% inhibition at 0.01 mM); Homo sapiens [Murakami 2017]
- (2R,4aR,7bR,9R,11aR,14bR)-2,5,5,9,12,12-hexamethyl-1,3,4,4a,5,8,9,10,11,11a,12,14b-dodecahydrobenzo[c]isochromeno[3,4-g]chromene-7,14(2H,7bH)-dione (inhibits Pgp- and MDR1-mediated daunorubicin transport in NIH-3T3 MDR1 cells); Homo sapiens [Jimenez-Alonso 2008]
- (3E,5E)-1-methyl-3,5-bis[(1-methyl-1H-imidazol-2-yl)methylidene]piperidin-4-one; Homo sapiens [Revalde 2015]
- (3E,5E)-1-methyl-3,5-bis[(3,4,5-trimethoxyphenyl)methylidene]piperidin-4-one; Homo sapiens [Revalde 2015]
- (3E,5E)-1-methyl-3,5-bis[(pyridin-3-yl)methylidene]piperidin-4-one; Homo sapiens [Revalde 2015]
- (3E,5E)-1-methyl-3,5-bis[(pyridin-4-yl)methylidene]piperidin-4-one; Homo sapiens [Revalde 2015]
- (3E,5E)-1-methyl-3,5-bis[(thiophen-2-yl)methylidene]piperidin-4-one; Homo sapiens [Revalde 2015]
- (3E,5E)-3,5-bis[(2,5-dimethoxyphenyl)methylidene]-1-methylpiperidin-4-one; Homo sapiens [Revalde 2015]
- (3E,5E)-3,5-bis[(2-fluoro-4,5-dimethoxyphenyl)methylidene]-1-methylpiperidin-4-one; Homo sapiens [Revalde 2015]
- (3E,5E)-3,5-bis[[3,5-bis(methoxymethoxy)phenyl]methylidene]-1-methylpiperidin-4-one (52% inhibition at 0.01 mM); Homo sapiens [Murakami 2017]
- (4E)-5-[3,5-bis(methoxymethoxy)phenyl]-2-[[3,4-bis(methoxymethoxy)phenyl]methyl]-3-oxopent-4-enenitrile (29.9% inhibition at 0.01 mM); Homo sapiens [Murakami 2017]
- (6aS,9bR,15aS,18bR)-2,4,11,13-tetrabromo-7,7,16,16-tetramethyl-6a,15a,16,18b-tetrahydro-6H,15H-chromeno[3,4-c]chromeno[4',3':4,5]pyrano[2,3-g]chromene-9,18(7H,9bH)-dione (inhibits Pgp- and MDR1-mediated daunorubicin transport in NIH-3T3 MDR1 cells); Homo sapiens [Jimenez-Alonso 2008]
- (6aS,9bR,15aS,18bR)-3,12-dimethoxy-7,7,16,16-tetramethyl-6a,15a,16,18b-tetrahydro-6H,15H-chromeno[3,4-c]chromeno[4',3':4,5]pyrano[2,3-g]chromene-9,18(7H,9bH)-dione (inhibits Pgp- and MDR1-mediated daunorubicin transport in NIH-3T3 MDR1 cells); Homo sapiens [Jimenez-Alonso 2008]
- (R)-4-[(1a,6,10b)-1,1-dichloro-1,1a,6,10b-tetrahydrodibenzo[a,e]cyclopropa[c]cyclohepten-6-yl]-[(5-quinolinyloxy)methyl]-1-piperazineethanol (complete inhibition of P-glycoprotein at 0.005 mM); Homo sapiens [Ebert 2012]
- (R)-4-[(1a,6,10b)-1,1-difluoro-1,1a,6,10btetrahydrodibenzo[a,e]cyclopropa[c]cyclohepten-6-yl]-[(5-quin-olinyloxy)methyl]-1-piperazineethanol (LSN 335979, P-glycoprotein-specific inhibitor); Homo sapiens [Ebert 2012]
- 1,13-bis[4'-(4H-chromen-4-on-2-yl)phenyl]-N-(benzyl)-1,4,10,13-tetraoxa-7-azatridecane (competitive inhibitor to doxorubicin binding by P-glycoprotein); Homo sapiens [Chan 2012]
- 1,5-bis[3,4-bis(methoxymethoxy)phenyl]-1,5-bis(phenylsulfanyl)pentan-3-one (26.6% inhibition at 0.01 mM); Homo sapiens [Murakami 2017]
- 1,5-bis[3,4-bis(methoxymethoxy)phenyl]-1,5-bis[(2,3-dihydroxypropyl)sulfanyl]pentan-3-one (1.6% inhibition at 0.01 mM); Homo sapiens [Murakami 2017]
- 1,5-bis[3,5-bis(methoxymethoxy)phenyl]-1,5-bis(ethylsulfanyl)pentan-3-one (37.1% inhibition at 0.01 mM); Homo sapiens [Murakami 2017]
- 1-(4-acetylpiperazin-1-yl)-4-propoxy-9H-thioxanthen-9-one (uncompetitive, approximately 1.5fold more potent than verapamil in decreasing the doxorubicin GI50 on K-562 Dox cell line); Homo sapiens [Palmeira 2012]
- 1-[[2-(4-nitrophenyl)ethyl]amino]-4-propoxy-9H-thioxanthen-9-one (uncompetitive, approximately 1.5fold more potent than verapamil in decreasing the doxorubicin GI50 on K-562 Dox cell line); Homo sapiens [Palmeira 2012]
- 1-isatin-4-(40-methoxyphenyl)-3-thiosemicarbazone (IC50 against KB-3-1 cells 0.0142 mM, against KB-VI cells 0.0033 mM. Displays MDR1-selectivity against all P-glycoprotein expressing cell lines examined, and cross-resistance is no observed. Selectivity is reversed by inhibitors of P-glycoprotein ATPase activity. Compound also shows selectivity for cells expressing mouse and hamster MDR1); Homo sapiens [Hall 2011]
- 1-isatin-4-(40-nitrophenyl)-3-thiosemicarbazone (IC50 against KB-3-1 cells 0.0171 mM, against KB-VI cells 0.0021 mM); Homo sapiens [Hall 2011]
- 1-isatin-4-(40-tert-butyl phenyl)-3-thiosemicarbazone (IC50 against KB-3-1 cells 0.0159 mM, against KB-VI cells 0.0148 mM); Homo sapiens [Hall 2011]
- 10-(3-(dimethylamino)propyl)-2-(trifluoromethyl)phenothiazine; Homo sapiens [Molnar 2009]
- 16alpha-17beta-estradiol 17-(beta-D-glucuronide) (transport of aflatoxin B1-epoxide-GSH conjugate); Homo sapiens [Loe 1997]
- 17-beta-estradiol 17-beta-(D-glucuronide); Homo sapiens [Mao 2000]
- 17-beta-estradiol 17-beta-(D-glucuronide) (transport of aflatoxin B1-epoxide-GSH conjugate); Homo sapiens [Loe 1997]
- 17beta-estradiol 16-(beta-D-glucuronide) (transport of aflatoxin B1-epoxide-GSH conjugate); Homo sapiens [Loe 1997]
- 17beta-estradiol 3-sulfato-17-(beta-D-glucuronide) (transport of aflatoxin B1-epoxide-GSH conjugate); Homo sapiens [Loe 1997]
- 2'-(4-ethoxyphenyl)-5-(4-methylpiperazin-1-yl)-1H,1'H-2,5'-bibenzo[d]imidazole (almost complete inhibition of fish P-glycoprotein specific ATPase in micromolar concentrations); Poeciliopsis lucida [Zaja 2011]
- 2,6-bis(4-(dimethylamino)phenyl)-4-(5-(piperidine-1-carbonothioyl)thien-2-yl)thiopyrylium chloride (81% inhibition of MRP1 at 0.01 mM); Homo sapiens [Ebert 2012]
- 2,6-bis(4-(dimethylamino)phenyl)-4-(5-(piperidine-1-carbonyl)thien-2-yl)thiopyrylium hexafluorophosphate (78% inhibition of MRP1 at 0.01 mM); Homo sapiens [Ebert 2012]
- 2,6-di-tert-butyl-4-(5-(piperidine-1-carbonothioyl)thien-2-yl)thiopyrylium hexafluorophosphate (11% inhibition of MRP1 at 0.01 mM); Homo sapiens [Ebert 2012]
- 2,6-di-tert-butyl-4-(5-(piperidine-1-carbonothioyl)thiophen-2-yl)thiopyrylium chloride (32% inhibition of MRP1 at 0.01 mM); Homo sapiens [Ebert 2012]
- 2-(4-maleimidoanilino)-naphthalene-6-sulfonic acid; Homo sapiens [Sharom 1999]
- 2-[4-(3-ethoxy-1-propenyl)phenyl]-4,5-bis-[4-(2-propylamino)phenyl]-1H-imidazole (i.e. OC144-093. Coadministration of OC144-093 with docetaxel enhances the oral bioavailability of docetaxel to a limited extent (8-26%) in humans, and has a good safety profile as well); Homo sapiens [Zhang 2010]
- 2-tert-butyl-6-(4-(dimethylamino)phenyl)-4-(5-(piperidine-1-carbonothioyl)thiophen-2-yl)thiopyrylium chloride (93% inhibition of MRP1 at 0.01 mM); Homo sapiens [Ebert 2012]
- 2-tert-butyl-6-(4-(dimethylamino)phenyl)-4-(5-(piperidine-1-carbonyl)thien-2-yl)thiopyrylium hexafluorophosphate (59% inhibition of MRP1 at 0.01 mM); Homo sapiens [Ebert 2012]
- 3,6-bis(dimethylamino)-9-(4-dimethylaminophenyl)-thioxanthylium hexafluorophosphate (competitive inhibition of verapamil-dependent ATPase-activity); Mus musculus [Tombline 2008]
- 3,6-bis(dimethylamino)-9-phenyl-selenoxanthylium bromide (i.e. selenium-derivative of tetramethylrosamine, competitive inhibition of verapamil-dependent ATPase-activity); Mus musculus [Tombline 2008]
- 4-(2-aminoethyl)benzenesulfonylfluoride; Homo sapiens [Russel 2008]

Enzyme: EC 7.6.2.2: ABC-type xenobiotic transporter.

References:
[Sharom 1999] Sharom, F.J.; Liu, R.; Romsicki, Y.; Lu, P. Insight into the structure and substrate interactions of the P-glycoprotein multidrug transporter from spectroscopic studies (1999), Biochim. Biophys. Acta, 1461, 327-345.
[Cole 1998] Cole, S.P.C.; Deeley, R.G. Multidrug resistance mediated by the ATP-binding cassette transporter protein MRP (1998), Bioessays, 20, 931-940.
[Loe 1998] Loe, D.W.; Deeley, R.G.; Cole, S.P.C. Characterization of vincristine transport by the Mr 190000 multidrug resistance protein (MRP): evidence for cotransport with reduced glutathione (1998), Cancer Res., 58, 5130-5136.
[Shapiro 1997] Shapiro, A.B.; Ling, V. Positively cooperative sites for drug transport by P-glycoprotein with distinct specificities (1997), Eur. J. Biochem., 250, 130-137.
[Mao 2000] Mao, Q.; Deeley, R.G.; Vole, S.P.C. Functional reconstitution of substrate transport by purified multidrug resistance protein MRP1 (ABCC1) in phospholipid vesicles (2000), J. Biol. Chem., 275, 34166-34172.
[Loe 1997] Loe, D.W.; Stewart, R.K.; Massey, T.E.; Deeley, R.G.; Cole, S.P.C. ATP-dependent transport of aflatoxin B1 and its glutathione conjugate by the product of the multidrug resistance protein (MRP) gene (1997), Mol. Pharmacol., 51, 1034-1041.
[Steinfels 2004] Steinfels, E.; Orelle, C.; Fantino, J.R.; Dalmas, O.; Rigaud, J.L.; Denizot, F.; Di Pietro, A.; Jault, J.M. Characterization of YvcC (BmrA), a multidrug ABC transporter constitutively expressed in Bacillus subtilis (2004), Biochemistry, 43, 7491-7502.
[Lu 2001] Lu, P.; Liu, R.; Sharom, F.J. Drug transport by reconstituted P-glycoprotein in proteoliposomes. Effect of substrates and modulators, and dependence on bilayer phase state (2001), Eur. J. Biochem., 268, 1687-1697.
[Omote 2002] Omote, H.; Al-Shawi, M.K. A novel electron paramagnetic resonance approach to determine the mechanism of drug transport by P-glycoprotein (2002), J. Biol. Chem., 277, 45688-45694.
[Reuter 2003] Reuter, G.; Janvilisri, T.; Venter, H.; Shahi, S.; Balakrishnan, L.; van Veen, H.W. The ATP binding cassette multidrug transporter LmrA and lipid transporter MsbA have overlapping substrate specificities (2003), J. Biol. Chem., 278, 35193-35198.
[Al-Shawi 2003] Al-Shawi, M.K.; Polar, M.K.; Omote, H.; Figler, R.A. Transition state analysis of the coupling of drug transport to ATP hydrolysis by P-glycoprotein (2003), J. Biol. Chem., 278, 52629-52640.
[Bodo 2003] Bodo, A.; Bakos, E.; Szeri, F.; Varadi, A.; Sarkadi, B. The role of multidrug transporters in drug availability, metabolism and toxicity (2003), Toxicol. Lett., 140-141, 133-143.
[Nabekura 2008a] Nabekura, T.; Yamaki, T.; Ueno, K.; Kitagawa, S. Effects of plant sterols on human multidrug transporters ABCB1 and ABCC1 (2008), Biochem. Biophys. Res. Commun., 369, 363-368.
[Aurade 2006] Aurade, R.; Jayalakshmi, S.K.; Sreeramulu, K. Stimulatory effect of insecticides on partially purified P-glycoprotein ATPase from the resistant pest Helicoverpa armigera (2006), Biochem. Cell Biol., 84, 1045-1050.
[Kimura 2007] Kimura, Y.; Kioka, N.; Kato, H.; Matsuo, M.; Ueda, K. Modulation of drug-stimulated ATPase activity of human MDR1/P-glycoprotein by cholesterol (2007), Biochem. J., 401, 597-605.
[Tombline 2006b] Tombline, G.; Donnelly, D.J.; Holt, J.J.; You, Y.; Ye, M.; Gannon, M.K.; Nygren, C.L.; Detty, M.R. Stimulation of P-glycoprotein ATPase by analogues of tetramethylrosamine: coupling of drug binding at the "R" site to the ATP hydrolysis transition state (2006), Biochemistry, 45, 8034-8047.
[Tombline 2008] Tombline, G.; Holt, J.J.; Gannon, M.K.; Donnelly, D.J.; Wetzel, B.; Sawada, G.A.; Raub, T.J.; Detty, M.R. ATP occlusion by P-glycoprotein as a surrogate measure for drug coupling (2008), Biochemistry, 47, 3294-3307.
[Heikkinen 2008] Heikkinen, A.T.; Moenkkoenen, J. Protein concentration and pH affect the apparent P-glycoprotein-ATPase activation kinetics (2008), Int. J. Pharm., 346, 169-172.
[Zastre 2007] Zastre, J.; Jackson, J.K.; Wong, W.; Burt, H.M. Methoxypolyethylene glycol-block-polycaprolactone diblock copolymers reduce P-glycoprotein efflux in the absence of a membrane fluidization effect while stimulating P-glycoprotein ATPase activity (2007), J. Pharm. Sci., 96, 864-875.
[Limtrakul 2007] Limtrakul, P.; Chearwae, W.; Shukla, S.; Phisalphong, C.; Ambudkar, S.V. Modulation of function of three ABC drug transporters, P-glycoprotein (ABCB1), mitoxantrone resistance protein (ABCG2) and multidrug resistance protein 1 (ABCC1) by tetrahydrocurcumin, a major metabolite of curcumin (2007), Mol. Cell. Biochem., 296, 85-95.
[Fong 2007] Fong, W.F.; Wan, C.K.; Zhu, G.Y.; Chattopadhyay, A.; Dey, S.; Zhao, Z.; Shen, X.L. Schisandrol A from Schisandra chinensis reverses P-glycoprotein-mediated multidrug resistance by affecting Pgp-substrate complexes (2007), Planta Med., 73, 212-220.
[Etheridge 2007] Etheridge, A.S.; Black, S.R.; Patel, P.R.; So, J.; Mathews, J.M. An in vitro evaluation of cytochrome P450 inhibition and P-glycoprotein interaction with goldenseal, Ginkgo biloba, grape seed, milk thistle, and ginseng extracts and their constituents (2007), Planta Med., 73, 731-741.
[Molnar 2009] Molnar, J.; Kars, M.D.; Guenduez, U.; Engi, H.; Schumacher, U.; Van Damme, E.J.; Peumans, W.J.; Makovitzky, J.; Gyemant, N.; Molnar, P. Interaction of tomato lectin with ABC transporter in cancer cells: Glycosylation confers functional conformation of P-gp (2009), Acta Histochem., 111, 329-333.
[Crowley 2009] Crowley, E.; OMara, M.L.; Reynolds, C.; Tieleman, D.P.; Storm, J.; Kerr, I.D.; Callaghan, R. Transmembrane helix 12 modulates progression of the ATP catalytic cycle in ABCB1 (2009), Biochemistry, 48, 6249-6254.
[Szeri 2009] Szeri, F.; Ilias, A.; Pomozi, V.; Robinow, S.; Bakos, E.; Varadi, A. The high turnover Drosophila multidrug resistance-associated protein shares the biochemical features of its human orthologues (2009), Biochim. Biophys. Acta, 1788, 402-409.
[Hopper-Borge 2009] Hopper-Borge, E.; Xu, X.; Shen, T.; Shi, Z.; Chen, Z.S.; Kruh, G.D. Human multidrug resistance protein 7 (ABCC10) is a resistance factor for nucleoside analogues and epothilone B (2009), Cancer Res., 69, 178-184.
[Wesolowska 2009] Wesolowska, O.; Hendrich, A.B.; Laniapietrzak, B.; Wisniewski, J.; Molnar, J.; Ocsovszki, I.; Michalak, K. Perturbation of the lipid phase of a membrane is not involved in the modulation of MRP1 transport activity by flavonoids (2009), Cell. Mol. Biol. Lett., 14, 199-221.
[Arias 2009] Arias, A.; Villanueva, S.S.; Ruiz, M.L.; Luquita, M.G.; Veggi, L.M.; Pellegrino, J.M.; Vore, M.; Catania, V.A.; Mottino, A.D. Regulation of expression and activity of rat intestinal multidrug resistance-associated protein 2 by cholestatic estrogens (2009), Drug Metab. Dispos., 37, 1277-1285.
[Lagas 2009] Lagas, J.S.; van der Kruijssen, C.M.; van de Wetering, K.; Beijnen, J.H.; Schinkel, A.H. Transport of diclofenac by breast cancer resistance protein (ABCG2) and stimulation of multidrug resistance protein 2 (ABCC2)-mediated drug transport by diclofenac and benzbromarone (2009), Drug Metab. Dispos., 37, 129-136.
[Yasunaga 2008] Yasunaga, M.; Takemura, M.; Fujita, K.; Yabuuchi, H.; Wada, M.; Eur. J. Pharm. Sci. 35, 326-334 (2008) Molecular cloning and functional characterization of cynomolgus monkey multidrug resistance-associated protein 2 (MRP2)
[Nabekura 2008b] Nabekura, T.; Yamaki, T.; Kitagawa, S. Effects of chemopreventive citrus phytochemicals on human P-glycoprotein and multidrug resistance protein 1 (2008), Eur. J. Pharmacol., 600, 45-49.
[Jimenez-Alonso 2008] Jimenez-Alonso, S.; Perez-Lomas, A.L.; Estevez-Braun, A.; Munoz Martinez, F.; Chavez Orellana, H.; Ravelo, A.G.; Gamarro, F.; Castanys, S.; Lopez, M. Bis-pyranobenzoquinones as a new family of reversal agents of the multidrug resistance phenotype mediated by P-glycoprotein in mammalian cells and the protozoan parasite Leishmania (2008), J. Med. Chem., 51, 7132-7143.
[Gannon 2009] Gannon, M.K.; Holt, J.J.; Bennett, S.M.; Wetzel, B.R.; Loo, T.W.; Bartlett, M.C.; Clarke, D.M.; Sawada, G.A.; Higgins, J.W.; Tombline, G.; Raub, T.J.; Detty, M.R. Rhodamine inhibitors of P-glycoprotein: an amide/thioamide switch for ATPase activity (2009), J. Med. Chem., 52, 3328-3341.
[Karla 2009] Karla, P.K.; Quinn, T.L.; Herndon, B.L.; Thomas, P.; Pal, D.; Mitra, A. Expression of multidrug resistance associated protein 5 (MRP5) on cornea and its role in drug efflux (2009), J. Ocul. Pharmacol. Ther., 25, 121-132.
[Russel 2008] Russel, F.G.; Koenderink, J.B.; Masereeuw, R. Multidrug resistance protein 4 (MRP4/ABCC4): a versatile efflux transporter for drugs and signalling molecules (2008), Trends Pharmacol. Sci., 29, 200-207.
[Ali 2009] Ali, M.M.; Agha, F.G.; El-Sammad, N.M.; Hassan, S.K. Modulation of anticancer drug-induced P-glycoprotein expression by naringin (2009), Z. Naturforsch. C, 64, 109-116.
[Aurade 2010] Aurade, R.M.; Jayalakshmi, S.K.; Sreeramulu, K. P-glycoprotein ATPase from the resistant pest, Helicoverpa armigera: purification, characterization and effect of various insecticides on its transport function (2010), Biochim. Biophys. Acta, 1798, 1135-1143.
[Zeinyeh 2010] Zeinyeh, W.; Alameh, G.; Radix, S.; Grenot, C.; Dumontet, C.; Walchshofer, N. Design, synthesis and evaluation of progesterone-adenine hybrids as bivalent inhibitors of P-glycoprotein-mediated multidrug efflux (2010), Bioorg. Med. Chem. Lett., 20, 3165-3168.
[Wei 2011] Wei, N.; Sun, H.; Wang, F.; Liu, G. H1, a novel derivative of tetrandrine reverse P-glycoprotein-mediated multidrug resistance by inhibiting transport function and expression of P-glycoprotein (2011), Cancer Chemother. Pharmacol., 67, 1017-1025.
[Zhang 2010] Zhang, L.; Ma, S. Efflux pump inhibitors: a strategy to combat P-glycoprotein and the NorA multidrug resistance pump (2010), ChemMedChem, 5, 811-822.
[Collnot 2010] Collnot, E.M.; Baldes, C.; Schaefer, U.F.; Edgar, K.J.; Wempe, M.F.; Lehr, C.M. Vitamin E TPGS P-glycoprotein inhibition mechanism: influence on conformational flexibility, intracellular ATP levels, and role of time and site of access (2010), Mol. Pharm., 7, 642-651.
[Zaja 2011] Zaja, R.; Loncar, J.; Popovic, M.; Smital, T. First characterization of fish P-glycoprotein (abcb1) substrate specificity using determinations of its ATPase activity and calcein-AM assay with PLHC-1/dox cell line (2011), Aquat. Toxicol., 103, 53-62.
[Loo 2010] Loo, T.W.; Bartlett, M.C.; Clarke, D.M. Human P-glycoprotein is active when the two halves are clamped together in the closed conformation (2010), Biochem. Biophys. Res. Commun., 395, 436-440.
[Palmeira 2012] Palmeira, A.; Vasconcelos, M.H.; Paiva, A.; Fernandes, M.X.; Pinto, M.; Sousa, E. Dual inhibitors of P-glycoprotein and tumor cell growth: (re)discovering thioxanthones (2012), Biochem. Pharmacol., 83, 57-68.
[Bessadok 2011] Bessadok, A.; Garcia, E.; Jacquet, H.; Martin, S.; Garrigues, A.; Loiseau, N.; Andre, F.; Orlowski, S.; Vivaudou, M. Recognition of sulfonylurea receptor (ABCC8/9) ligands by the multidrug resistance transporter P-glycoprotein (ABCB1): functional similarities based on common structural features between two multispecific ABC proteins (2011), J. Biol. Chem., 286, 3552-3569.
[Hall 2011] Hall, M.D.; Brimacombe, K.R.; Varonka, M.S.; Pluchino, K.M.; Monda, J.K.; Li, J.; Walsh, M.J.; Boxer, M.B.; Warren, T.H.; Fales, H.M.; Gottesman, M.M. Synthesis and structure-activity evaluation of isatin-beta-thiosemicarbazones with improved selective activity toward multidrug-resistant cells expressing P-glycoprotein (2011), J. Med. Chem., 54, 5878-5889.
[Li 2014] Li, W.; Sharma, M.; Kaur, P. The DrrAB efflux system of Streptomyces peucetius is a multidrug transporter of broad substrate specificity (2014), J. Biol. Chem., 289, 12633-12646.
[Chan 2012] Chan, K.F.; Wong, I.L.; Kan, J.W.; Yan, C.S.; Chow, L.M.; Chan, T.H. Amine linked flavonoid dimers as modulators for P-glycoprotein-based multidrug resistance: structure-activity relationship and mechanism of modulation (2012), J. Med. Chem., 55, 1999-2014.
[Ebert 2012] Ebert, S.P.; Wetzel, B.; Myette, R.L.; Conseil, G.; Cole, S.P.; Sawada, G.A.; Loo, T.W.; Bartlett, M.C.; Clarke, D.M.; Detty, M.R. Chalcogenopyrylium compounds as modulators of the ATP-binding cassette transporters P-glycoprotein (P-gp/ABCB1) and multidrug resistance protein 1 (MRP1/ABCC1) (2012), J. Med. Chem., 55, 4683-4699.
[Jin 2012] Jin, M.S.; Oldham, M.L.; Zhang, Q.; Chen, J. Crystal structure of the multidrug transporter P-glycoprotein from Caenorhabditis elegans (2012), Nature, 490, 566-569.
[Meyer 2013] Meyer, M.R.; Orschiedt, T.; Maurer, H.H. Michaelis-Menten kinetic analysis of drugs of abuse to estimate their affinity to human P-glycoprotein (2013), Toxicol. Lett., 217, 137-142.
[Revalde 2015] Revalde, J.; Li, Y.; Hawkins, B.; Rosengren, R.; Paxton, J. Heterocyclic cyclohexanone monocarbonyl analogs of curcumin can inhibit the activity of ATP-binding cassette transporters in cancer multidrug resistance (2015), Biochem. Pharmacol., 93, 305-317 .
[Johnson 2018] Johnson, Z.L.; Chen, J. ATP binding enables substrate release from multidrug resistance protein 1 (2018), Cell, 172, 81-89 .
[Murakami 2017] Murakami, M.; Ohnuma, S.; Fukuda, M.; Chufan, E.E.; Kudoh, K.; Kanehara, K.; Sugisawa, N.; Ishida, M.; Naitoh, T.; Shibata, H.; Iwabuchi, Y.; Ambudkar, S.V.; Unno, M. Synthetic analogs of curcumin modulate the function of multidrug resistance-linked ATP-binding cassette transporter ABCG2 (2017), Drug Metab. Dispos., 45, 1166-1177 .
[Tocchetti 2016] Tocchetti, G.N.; Rigalli, J.P.; Arana, M.R.; Villanueva, S.S.M.; Mottino, A.D. Modulation of expression and activity of intestinal multidrug resistance-associated protein 2 by xenobiotics (2016), Toxicol. Appl. Pharmacol., 303, 45-57 .
[Loo 2017] Loo, T.W.; Clarke, D.M. Thiol-reactive drug substrates of human P-glycoprotein label the same sites to activate ATPase activity in membranes or dodecyl maltoside detergent micelles (2017), Biochem. Biophys. Res. Commun., 488, 573-577 .